Aldoart1 (MGI:MGI:2447811)
Organism: Mus musculus
Type: Gene Ontology causal activity model

Other statements:
- Aldoart1 (located in sperm fibrous sheath (part of sperm)) [PMID 17659271]